Relations of Homo sapiens RASD1 in Comparative Toxicogenomics Database, through Pathway Commons
Gene-to-gene relations here were derived automatically, often by joining two papers through a shared chemical. They need not mean that one gene acts on the other.

RASD1 has its expression controlled by EGF [PMID 24758408]; GPER1 [PMID 19153601]; HOXB13 [PMID 31878059]; INS [PMID 28628672]; NOG [PMID 27188386].
RASD1 is affected by (+)-catechin [PMID 24763279]; 17beta-estradiol [PMID 19153601, 20106945, 20660070, 24758408, 25210133, 29458080 and 2 more]; 2,3,7,8-tetrachlorodibenzodioxine [PMID 26238291]; 3-isobutyl-1-methyl-7H-xanthine [PMID 28628672]; 8-Br-cAMP [PMID 20147733]; Copper [PMID 20971185, 24690739]; Enterolactone [PMID 19167446]; Lactic Acid [PMID 30851411]; Licochalcone B [PMID 33647349]; N(alpha)-methyl-L-tryptophan [PMID 31054353]; N-Nitrosopyrrolidine [PMID 32234424]; N-nitrosodiethylamine [PMID 21527772]; O-methyleugenol [PMID 32234424]; Resveratrol [PMID 19167446, 23557933]; Silver [PMID 26014281, 26551752]; Zinc deficiency [PMID 18593933]; acetaldehyde [PMID 23416264]; acrylamide [PMID 28959563, 32763439]; afimoxifene [PMID 19153601]; aflatoxin B1 [PMID 20106945, 21641981, 27153756, 32234424]; aristolochic acid A [PMID 33212167]; azathioprine [PMID 22623647]; benzo[a]pyrene [PMID 20106945, 21569818, 21632981, 21871943, 22316170, 26238291 and 2 more]; benzo[a]pyrene diol epoxide I [PMID 26238291]; benzo[e]pyrene [PMID 30157460].
RASD1 is affected by beta-naphthoflavone [PMID 19737606]; bisphenol A [PMID 25181051, 28628672, 30903817]; bisphenol F [PMID 28628672]; boron molecular entity [PMID 30684454]; butanal [PMID 26079696]; calcitriol [PMID 21592394]; cannabidiol [PMID 33244087]; carbamazepine [PMID 25979313]; carcinogenic agent [PMID 22269147]; chenodeoxycholic acid [PMID 33819548]; copper(II) sulfate [PMID 19549813]; coumestrol [PMID 19167446]; crocidolite asbestos [PMID 25757056]; cyclosporin A [PMID 20106945, 21632981, 25562108]; deoxycholic acid [PMID 33819548]; dexamethasone [PMID 9452419, 25047013, 28628672]; dimethylarsinous acid [PMID 23487506]; dinophysistoxin 1 [PMID 28939011]; disulfiram [PMID 24690739]; dorsomorphin [PMID 27188386]; doxorubicin [PMID 29803840, 36227756]; formaldehyde [PMID 17938736, 20655997]; glycochenodeoxycholic acid [PMID 33819548]; glycocholic acid [PMID 33819548]; glycodeoxycholic acid [PMID 33819548].
RASD1 is affected by hydrogen peroxide [PMID 20044591]; indometacin [PMID 28628672]; kojic acid [PMID 16595896]; leflunomide [PMID 28988120]; melphalan [PMID 22363485]; menadione [PMID 20044591]; methapyrilene [PMID 30157460]; methylisothiazolinone [PMID 31629900]; methylmercury chloride [PMID 28001369, 31878059]; mutagen [PMID 22269147]; paracetamol [PMID 29067470, 33387578, 33819548]; pentanal [PMID 26079696]; perfluorononanoic acid [PMID 32588087]; phenobarbital [PMID 19159669]; progesterone [PMID 20660070]; quercetin [PMID 21632981]; silicon dioxide [PMID 25895662]; sodium arsenite [PMID 25879800]; tartrazine [PMID 33819548]; testosterone [PMID 21592394]; trichostatin A [PMID 26272509, 27188386]; tris(2-butoxyethyl) phosphate [PMID 29024780]; troglitazone [PMID 25572481]; urethane [PMID 28818685]; valproic acid [PMID 23665938, 25979313, 26272509, 27188386, 29154799].